ACTG1: innate immunity interactions
Curated in InnateDB. Organism: Homo sapiens.

ADRB2 physically associates with ACTG1 (physical association). affinity chromatography technology, epithelial cell, embryonic kidney cell line, PMID 23798571
BMI1 physically associates with ACTG1 (physical association). coimmunoprecipitation, epithelial cell, prostate gland, PMID 24457600
EEB physically associates with ACTG1 (physical association). anti bait coimmunoprecipitation, epithelial cell, prostate gland, PMID 24457600
PLA2G4A physically associates with ACTG1 (physical association). anti bait coimmunoprecipitation, platelet, peripheral blood, PMID 18948217
RNF2 (RING1B) physically associates with ACTG1 (physical association). anti bait coimmunoprecipitation, epithelial cell, prostate gland, PMID 24457600